Rimonabant
Homo sapiens, Comparative Toxicogenomics Database, MeSH D000077285

Rimonabant results in decreased expression of protein:
- AURKB, PARP1 (PMID 19479993)
- CCND1 (PMID 16822929)
- GPT (PMID 28705172)

Rimonabant affects the localization of protein:
- CNR1, MAPK1, MAPK3 (PMID 16822929)

Rimonabant results in increased expression of protein:
- CCNB1 (PMID 19479993)
- CDKN1B (PMID 16822929)

Rimonabant results in decreased phosphorylation of protein:
- CHEK1 (PMID 19479993)
- RPS6 (PMID 30687088)

Rimonabant results in decreased activity of protein:
- CNR1 (PMID 29410032)
- HNF4A (PMID 31981244)

Rimonabant binds to protein:
- CNR1 (PMID 20522703)

Rimonabant results in increased expression of mRNA:
- XBP1 (PMID 21525939)

Interactions in context:
- Rimonabant inhibits the reaction [Dronabinol results in increased phosphorylation of AKT1 protein] (PMID 12834810)
- Rimonabant inhibits the reaction [methanandamide results in increased phosphorylation of AKT1 protein] (PMID 12834810)
- Rimonabant inhibits the reaction [1-pentyl-3-(1-naphthoyl)indole promotes the reaction [ARRB2 protein binds to CNR1 protein]] (PMID 27779402)
- Rimonabant inhibits the reaction [1-pentyl-3-(1-naphthoyl)indole promotes the reaction [ARRB2 protein binds to CNR2 protein]] (PMID 27779402)
- [Rimonabant co-treated with SR 144528] inhibits the reaction [Dronabinol results in increased expression of ATF4 mRNA] (PMID 31054322)
- [Rimonabant co-treated with SR 144528] inhibits the reaction [Dronabinol results in increased expression of ATF6 mRNA] (PMID 31054322)
- Rimonabant inhibits the reaction [Cannabidiol results in decreased expression of BAX protein] (PMID 27932991)
- Rimonabant inhibits the reaction [Cannabidiol results in decreased expression of CASP1 protein] (PMID 27932991)
- Rimonabant inhibits the reaction [XLR-11 results in increased activity of CASP3 protein] (PMID 29410032)
- 1-(4-chlorophenyl)-3-(3-(6-pyrrolidin-1-ylpyridin-2-yl)phenyl)urea analog inhibits the reaction [Rimonabant binds to CNR1 protein] (PMID 30322873)
- 1-(4-chlorophenyl)-3-(3-(6-pyrrolidin-1-ylpyridin-2-yl)phenyl)urea inhibits the reaction [Rimonabant binds to CNR1 protein] (PMID 30322873)
- 3-(2-hydroxy-4-(1,1-dimethylheptyl)phenyl)-4-(3-hydroxypropyl)cyclohexanol inhibits the reaction [Rimonabant binds to CNR1 protein] (PMID 29549157)
- 5F-CUMYL-PICA inhibits the reaction [Rimonabant binds to CNR1 protein] (PMID 29549157)
- AM 6527 inhibits the reaction [Rimonabant binds to CNR1 protein] (PMID 29549157)
- arachidonyl dopamine inhibits the reaction [Rimonabant binds to CNR1 protein] (PMID 26398720)
- Dronabinol inhibits the reaction [Rimonabant binds to CNR1 protein] (PMID 29549157)
- methyl 2-(1-(4-fluorobenzyl)-1H-indazole-3-carboxamido)-3-methylbutanoate analog inhibits the reaction [Rimonabant binds to CNR1 protein] (PMID 29549157)
- methyl 2-(1-(4-fluorobenzyl)-1H-indazole-3-carboxamido)-3-methylbutanoate inhibits the reaction [Rimonabant binds to CNR1 protein] (PMID 29549157)
- N-1-naphthalenyl-1-pentyl-1H-indazole-3-carboxamide inhibits the reaction [Rimonabant binds to CNR1 protein] (PMID 29549157)
- N'-((3Z)-1-(1-hexyl)-2-oxo-1,2-dihydro-3H-indol-3-ylidene)benzohydrazide affects the reaction [Rimonabant binds to CNR1 protein] (PMID 20522703)
- Rimonabant binds to and results in decreased activity of CNR1 protein (PMID 11730719, 20107430)
- Rimonabant inhibits the reaction [1-pentyl-3-(1-naphthoyl)indole results in increased activity of CNR1 protein] (PMID 27779402)
- Rimonabant inhibits the reaction [[3-(2-hydroxy-4-(1,1-dimethylheptyl)phenyl)-4-(3-hydroxypropyl)cyclohexanol binds to and results in increased activity of CNR1 protein] which results in increased abundance of Cyclic AMP] (PMID 10422789)
- Rimonabant inhibits the reaction [(3R)-((2,3-dihydro-5-methyl-3-((4-morpholinyl)methyl)pyrrolo-(1,2,3-de)-1,4-benzoxazin-6-yl)(1-naphthalenyl))methanone results in increased activity of CNR1] (PMID 10871313)
- Rimonabant inhibits the reaction [anandamide results in increased activity of CNR1] (PMID 10871313)
- Rimonabant inhibits the reaction [Dronabinol results in increased expression of CNR1 mRNA] (PMID 29230395)
- Rimonabant inhibits the reaction [HU 211 results in increased activity of CNR1] (PMID 10871313)
- Rimonabant inhibits the reaction [1-pentyl-3-(1-naphthoyl)indole results in increased activity of CNR2 protein] (PMID 27779402)
- [Rimonabant co-treated with SR 144528] inhibits the reaction [Dronabinol results in increased expression of DDIT3 mRNA] (PMID 31054322)
- Rimonabant binds to and results in increased activity of GPR55 protein (PMID 17876302)
- Rimonabant inhibits the reaction [Dronabinol results in decreased expression of GRIA1 mRNA] (PMID 29230395)
- [Rimonabant co-treated with SR 144528] inhibits the reaction [Dronabinol results in increased expression of HSPA5 mRNA] (PMID 31054322)
- Rimonabant inhibits the reaction [Glucose results in increased expression of ICAM1 protein] (PMID 21373835)
- Rimonabant inhibits the reaction [Cannabidiol results in decreased expression of IL18 protein] (PMID 27932991)
- Rimonabant inhibits the reaction [3-(2-hydroxy-4-(1,1-dimethylheptyl)phenyl)-4-(3-hydroxypropyl)cyclohexanol results in increased activity of MAPK1 protein] (PMID 8526880)
- Rimonabant inhibits the reaction [3-(2-hydroxy-4-(1,1-dimethylheptyl)phenyl)-4-(3-hydroxypropyl)cyclohexanol results in increased phosphorylation of MAPK1 protein] (PMID 32510591, 8526880)
- Rimonabant inhibits the reaction [delta(9)-tetrahydrocannabinolic acid results in increased phosphorylation of MAPK1 protein] (PMID 32510591)
- Rimonabant inhibits the reaction [Dronabinol results in increased phosphorylation of MAPK1 protein] (PMID 12834810)
- Rimonabant inhibits the reaction [methanandamide results in increased phosphorylation of MAPK1 protein] (PMID 12834810)
- Rimonabant inhibits the reaction [3-(2-hydroxy-4-(1,1-dimethylheptyl)phenyl)-4-(3-hydroxypropyl)cyclohexanol results in increased activity of MAPK3 protein] (PMID 8526880)
- Rimonabant inhibits the reaction [3-(2-hydroxy-4-(1,1-dimethylheptyl)phenyl)-4-(3-hydroxypropyl)cyclohexanol results in increased phosphorylation of MAPK3 protein] (PMID 32510591, 8526880)
- Rimonabant inhibits the reaction [delta(9)-tetrahydrocannabinolic acid results in increased phosphorylation of MAPK3 protein] (PMID 32510591)
- Rimonabant inhibits the reaction [Dronabinol results in increased phosphorylation of MAPK3 protein] (PMID 12834810)
- Rimonabant inhibits the reaction [methanandamide results in increased phosphorylation of MAPK3 protein] (PMID 12834810)
- Rimonabant inhibits the reaction [Cannabidiol results in decreased expression of NLRP3 protein] (PMID 27932991)
- Rimonabant inhibits the reaction [Dronabinol inhibits the reaction [[Medroxyprogesterone Acetate co-treated with Estradiol co-treated with Colforsin] results in increased expression of PRL mRNA]] (PMID 31154070)
- Rimonabant inhibits the reaction [Dronabinol results in increased localization of RAF1 protein] (PMID 12834810)
- Rimonabant inhibits the reaction [methanandamide results in increased localization of RAF1 protein] (PMID 12834810)
- Rimonabant inhibits the reaction [anandamide binds to and results in increased activity of TRPV1 protein] (PMID 11278420)
- Rimonabant inhibits the reaction [Capsaicin binds to and results in increased activity of TRPV1 protein] (PMID 11278420)
- Rimonabant inhibits the reaction [N-(4-hydroxyphenyl)arachidonylamide binds to and results in increased activity of TRPV1 protein] (PMID 11278420)
- Rimonabant inhibits the reaction [Glucose results in increased expression of VCAM1 protein] (PMID 21373835)
- Gemcitabine promotes the reaction [Rimonabant results in increased expression of XBP1 mRNA] (PMID 21525939)
- [Rimonabant co-treated with SR 144528] inhibits the reaction [Dronabinol results in increased expression of XBP1 mRNA alternative form] (PMID 31054322)

Effects on cell and tissue processes:
- Rimonabant inhibits the reaction [XLR-11 results in increased apoptotic chromosome condensation], in Kidney Tubules, Proximal, Cell Line (PMID 29410032)
- Rimonabant inhibits the reaction [Glucose results in increased apoptotic process], in Retina, Endothelial Cells, Cells, Cultured (PMID 21373835)
- 3-methyladenine inhibits the reaction [[Gemcitabine co-treated with Rimonabant] results in increased autophagy], in Pancreas, Cell Line, Tumor (PMID 21525939)
- Acetylcysteine inhibits the reaction [[Gemcitabine co-treated with Rimonabant] results in increased autophagy], in Pancreas, Cell Line, Tumor (PMID 21525939)
- chloroquine diphosphate inhibits the reaction [[Gemcitabine co-treated with Rimonabant] results in increased autophagy], in Pancreas, Cell Line, Tumor (PMID 21525939)
- [Gemcitabine co-treated with Rimonabant] results in increased autophagy, in Pancreas, Cell Line, Tumor (PMID 21525939)
- Rimonabant promotes the reaction [[Colforsin affects cAMP metabolic process] which results in increased abundance of Cyclic AMP], in HEK293 Cells (PMID 26398720)
- Rimonabant inhibits the reaction [Dronabinol results in decreased cell chemotaxis], in Trophoblasts, Cell Line, Transformed (PMID 28578322)
- [SR 144528 co-treated with Rimonabant] inhibits the reaction [Dronabinol results in decreased cell chemotaxis], in Trophoblasts, Cell Line, Transformed (PMID 28578322)
- Rimonabant results in decreased cell cycle, in Caco-2 Cells (PMID 19479993)
- Rimonabant results in decreased cell cycle, in Intestine, Large, Cell Line, Tumor (PMID 19479993)
- Rimonabant results in decreased cell cycle, in Mammary Glands, Human, Cell Line, Tumor (PMID 16822929)
- Rimonabant results in increased cell death, in Intestine, Large, Cell Line, Tumor (PMID 19479993)
- Rimonabant results in increased cell death, in Caco-2 Cells (PMID 19479993)
- Rimonabant inhibits the reaction [Dronabinol results in decreased cell migration], in Trophoblasts, Cell Line, Transformed (PMID 28578322)
- Rimonabant inhibits the reaction [Dronabinol results in decreased cell migration], in Placenta, Cell Line, Tumor (PMID 28578322)
- [SR 144528 co-treated with Rimonabant] inhibits the reaction [Dronabinol results in decreased cell migration], in Trophoblasts, Cell Line, Transformed (PMID 28578322)
- [SR 144528 co-treated with Rimonabant] inhibits the reaction [Dronabinol results in decreased cell migration], in Placenta, Cell Line, Tumor (PMID 28578322)
- [Gemcitabine co-treated with Rimonabant] results in decreased cell population proliferation, in Pancreas, Cell Line, Tumor (PMID 21525939)
- methyl-beta-cyclodextrin inhibits the reaction [Rimonabant results in decreased cell population proliferation], in Mammary Glands, Human, Cell Line, Tumor (PMID 16822929)
- Rimonabant promotes the reaction [Oxaliplatin results in decreased cell population proliferation], in Intestine, Large, Cell Line, Tumor (PMID 19956878)
- Rimonabant results in decreased cell population proliferation, in Intestine, Large, Cell Line, Tumor (PMID 19479993, 19956878)
- Rimonabant results in decreased cell population proliferation, in Caco-2 Cells (PMID 19479993)
- Rimonabant results in decreased cell population proliferation, in Mammary Glands, Human, Cell Line, Tumor (PMID 16822929)
- Rimonabant results in decreased cell population proliferation, in Lymphocytes, Cells, Cultured (PMID 16822929)
- [resorcinol analog co-treated with Rimonabant] results in decreased cellular metabolic process, in Mammary Glands, Human, Cell Line, Tumor (PMID 24910342)
- [Rimonabant co-treated with Cannabidiol] results in decreased cellular metabolic process, in Mammary Glands, Human, Cell Line, Tumor (PMID 24910342)
- Rimonabant results in increased DNA catabolic process, in Intestine, Large, Cell Line, Tumor (PMID 19479993)
- Rimonabant promotes the reaction [Norepinephrine results in increased glucose import], in Adipocytes, Brown, Cell Line (PMID 29650773)
- Rimonabant results in increased glucose import, in Adipocytes, Brown, Cell Line (PMID 29650773)
- Rimonabant inhibits the reaction [N-arachidonylglycine results in increased large conductance calcium-activated potassium channel activity], in Human Umbilical Vein Endothelial Cells, Cell Line (PMID 29355732)
- Rimonabant results in decreased large conductance calcium-activated potassium channel activity, in Human Umbilical Vein Endothelial Cells, Cell Line (PMID 29355732)
- Rimonabant results in increased lipid catabolic process, in Adipocytes, Brown, Cell Line (PMID 29650773)
- Rimonabant inhibits the reaction [Glucose results in increased MAPK cascade], in Retina, Endothelial Cells, Cells, Cultured (PMID 21373835)
- Rimonabant results in decreased MAPK cascade, in Intestine, Large, Cell Line, Tumor (PMID 19479993)
- Rimonabant inhibits the reaction [4-(3-3,4-p-menthadien-(1,8)-yl)olivetol results in increased membrane hyperpolarization], in Human Umbilical Vein Endothelial Cells, Cell Line (PMID 29355732)
- Rimonabant results in increased mitotic cell cycle, in Intestine, Large, Cell Line, Tumor (PMID 19479993)
- Rimonabant results in increased positive regulation of ATP biosynthetic process, in Kidney Tubules, Proximal, Cell Line (PMID 29410032)
- Rimonabant inhibits the reaction [XLR-11 results in increased positive regulation of mitochondrial membrane potential], in Kidney Tubules, Proximal, Cell Line (PMID 29410032)
- Rimonabant inhibits the reaction [(4-methyl-1-naphthyl)-(1-pentylindol-3-yl)methanone affects regulation of membrane hyperpolarization], in Kidney Tubules, Proximal, Cell Line, Mitochondria (PMID 30796436)
- Rimonabant inhibits the reaction [THJ-2201 affects regulation of membrane hyperpolarization], in Kidney Tubules, Proximal, Cell Line, Mitochondria (PMID 30796436)
- Rimonabant inhibits the reaction [(4-methyl-1-naphthyl)-(1-pentylindol-3-yl)methanone affects regulation of mitochondrial membrane permeability involved in apoptotic process], in Kidney Tubules, Proximal, Cell Line, Mitochondria (PMID 30796436)
- Rimonabant inhibits the reaction [THJ-2201 affects regulation of mitochondrial membrane permeability involved in apoptotic process], in Kidney Tubules, Proximal, Cell Line, Mitochondria (PMID 30796436)
- Rimonabant inhibits the reaction [Glucose results in increased response to oxidative stress], in Retina, Endothelial Cells, Cells, Cultured (PMID 21373835)
- Rimonabant results in decreased viral transcription, in Hep G2 Cells (PMID 31981244)
- [Rimonabant results in decreased viral transcription] which results in decreased expression of HNF4A protein, in Hep G2 Cells (PMID 31981244)
